# Mitochondrial calcium uniporter complex, MICU1 variant
Organism: Homo sapiens
Complex Portal accession: CPX-5963
Also called: Mitochondrial calcium uniplex complex; MCU complex; mtCU complex

Highly selective, inward-rectifying Ca2+ channel located on the inner mitochondrial membrane. The uniporter is quiescent in resting cellular conditions and becomes activated only when local Ca2+ levels rise above approximately 1 microM with the MCU tetramer forming a calcium-conducting pore. Ca2+ uptake is driven by the large negative inner mitochondrial membrane potential generated by proton pumping into the intermembrane space by the electron transport chain. The stoichiometric ratio of MICU1/MCU/SMDT1 can vary between tissues, resulting in a tissue-specific activity profile that matches metabolic requirements.

Properties: MCU tetramerizes to form a Ca2+-conducting pore with SMTD1 subunits attached to its periphery around a central approximate fourfold symmetry axis. EF-hand motif containing protein MICU1 homodimerizes and binds Ca2+, inhibiting channel activity at low Ca2+ concentrations and acting as a gatekeeper by sensing elevations in cytosolic Ca2+ levels and increasing opening. MICU1 forms an extensive interacting surface with MCU to seal the pore’s intermembrane space entrance. MICU1 shuts the uniporter in resting conditions by using a five-residue lysine/arginine ring to cover the aspartate ring at the MCU pore entrance. Upon Ca2+ elevation, Ca2+ binds to MICU1 cooperatively, inducing conformational changes that weaken MCU-MICU1 interactions. The MICU heterodimer then moves away from the pore, leading to Ca2+ activation of the uniporter. The presence of 2-4 SMTD1 subunits are essential for function and may tether MICU1 dimers to the complex to ensure that gatekeeping is re-established quickly enough to ensure that channel activity ceases at the proper cytoplasmic Ca2+ concentration threshold after uptake has occurred. The uniporter can dimerize which is not required for function but may effect its subcellular location.

Gene Ontology: mitochondrial inner membrane (GO:0005743); uniplex complex (GO:1990246); uniporter activity (GO:0015292); calcium import into the mitochondrion (GO:0036444); mitochondrial calcium ion homeostasis (GO:0051560); calcium ion binding (GO:0005509)

Components:
- MCU (Calcium uniporter protein, mitochondrial, UniProt Q8NE86), 4 copies
- MICU1 (Calcium uptake protein 1, mitochondrial, UniProt Q9BPX6)
- SMDT1 (Essential MCU regulator, mitochondrial, UniProt Q9H4I9)

PDB structures: 6o58, 6o5b
EMDB maps: EMD-0625, EMD-0626
Evidence: biological system reconstruction evidence based on paralogy evidence used in manual assertion (ECO:0005546)
References: PMID 24514027, PMID 32315830